One subsystem of Parageobacillus thermoglucosidasius NCIMB 11955 genome-scale model (BioModels BIOMD0000001084), a genome-scale metabolic model of Parageobacillus thermoglucosidasius: 13 reactions and 17 genes.

1. Isocitrate:NADP+ oxidoreductase (decarboxylating), EC 1.1.1.42
   Isocitrate + NADP+ <-> CO2 + 2-Oxoglutarate + NADPH  (cytosol)
   Genes: RTMO02228
   Rhea 19629; KEGG R00267; MetaNetX MNXR100781

2. glutathione:hydrogen-peroxide oxidoreductase, EC 1.11.1.9
   H2O2 + 2 Reduced glutathione -> 2 H2O + Glutathione  (cytosol)
   Genes: RTMO02128 or RTMO02050
   Rhea 16833; KEGG R00274; MetaNetX MNXR100446

3. glutathione gamma-glutamylaminopeptidase, EC 3.4.19.13
   H2O + Reduced glutathione -> L-Glutamate + Cys-Gly  (cytosol)
   Genes: RTMO00224
   Rhea 28807; KEGG R00494; MetaNetX MNXR100136

4. L-cysteinylglycine dipeptidase, EC 3.4.11.2, 3.4.13.18, 3.4.11.23, 3.4.11.1, 3.4.13.-
   H2O + Cys-Gly -> Glycine + L-Cysteine  (cytosol)
   Genes: RTMO03119 or RTMO05033
   Rhea 28783; KEGG R00899; MetaNetX MNXR95828

5. D-glucose-6-phosphate:NADP+ 1-oxidoreductase, EC 1.1.1.49, 1.1.1.363
   NADPH + D-Glucono-1,5-lactone 6-phosphate + 2 H+ <-> NADP+ + Glucose 6-phosphate  (cytosol)
   Genes: RTMO01121 or RTMO02769
   Rhea 15841; KEGG R00835; MetaNetX MNXR99907

6. 6-phospho-D-gluconate:NADP+ 2-oxidoreductase (decarboxylating), EC 1.1.1.44, 1.1.1.351
   6-Phospho-D-gluconate + NADP+ -> CO2 + D-Ribulose 5-phosphate + NADPH  (cytosol)
   Genes: RTMO01234
   Rhea 10116; KEGG R01528; MetaNetX MNXR100389

7. S-adenosylmethioninamine:putrescine 3-aminopropyltransferase, EC 2.5.1.16
   Putrescine + S-Adenosylmethioninamine -> 5'-Methylthioadenosine + Spermidine + H+  (cytosol)
   Genes: RTMO02500 or RTMO00998
   Rhea 12721; KEGG R01920; MetaNetX MNXR95860

8. S-adenosylmethioninamine:spermidine 3-aminopropyltransferase, EC 2.5.1.22
   Spermidine + S-Adenosylmethioninamine -> 5'-Methylthioadenosine + Spermine + H+  (cytosol)
   Genes: RTMO02500 or RTMO00998
   Rhea 19973; KEGG R02869; MetaNetX MNXR96042

9. 2-Deoxyadenosine 5-diphosphate:oxidized-thioredoxin 2-oxidoreductase, EC 1.17.4.1
   thioredoxin (trdrd_c) + H+ + ADP -> thioredoxin (trdox_c) + H2O + dADP  (cytosol)
   Genes: RTMO00039 or RTMO04034 or RTMO04031 or RTMO00041
   Rhea 28034; KEGG R02017; MetaNetX MNXR104060

10. 2-Deoxyguanosine 5-diphosphate:oxidized-thioredoxin 2-oxidoreductase, EC 1.17.4.1
   thioredoxin (trdrd_c) + GDP -> thioredoxin (trdox_c) + H2O + dGDP  (cytosol)
   Genes: RTMO04034 or RTMO04031 or RTMO00041 or RTMO00039
   Rhea 28030; KEGG R02019; MetaNetX MNXR104062

11. 2-Deoxycytidine diphosphate:oxidized-thioredoxin 2-oxidoreductase, EC 1.17.4.1
   thioredoxin (trdrd_c) + CDP -> thioredoxin (trdox_c) + H2O + dCDP  (cytosol)
   Genes: RTMO04031 or RTMO00041 or RTMO04034 or RTMO00039
   Rhea 28038; KEGG R02024; MetaNetX MNXR104064

12. Ribonucleoside-diphosphate reductase (UDP), EC 1.17.4.1
   thioredoxin (trdrd_c) + UDP -> thioredoxin (trdox_c) + H2O + dUDP  (cytosol)
   Genes: RTMO06045
   KEGG R02018; MetaNetX MNXR104066

13. BTHPer, EC 1.11.1.9
   H2O2 + 2 Bacillithiol -> 2 H2O + Bacillithiol Disulfide  (cytosol)
   Genes: RTMO06139
   Rhea 16833; KEGG R00274; MetaNetX MNXR100446

Genes: RTMO02228, RTMO02128, RTMO02050, RTMO00224, RTMO01121, RTMO02769, RTMO03119, RTMO05033, RTMO01234, RTMO02500, RTMO00998, RTMO00039, RTMO04034, RTMO04031, RTMO00041, RTMO06045, RTMO06139

Subsystem: 00480 - Glutathione metabolism